Target: BIRC2
Organism: Homo sapiens
Identifier: Q13490
Protein name: Baculoviral IAP repeat-containing protein 2

Regulation collected from pathway and interaction resources:
TRAF2 (TNF receptor-associated factor 2) activates BIRC2 [CancerCellMap, HINT, HPRD, HuRI, InnateDB, IntAct, KEGG, Lit-BM-17, NetPath, SIGNOR, SPIKE, Wang; PMID 11907583, 8548810, 15861135, 16263936, 16282325, 16891304, 18997794, 20447407, 20562859, 23007157, 23524849, 24276241, 25882049, 30359437, 30561431, 33961781, 8643514, 9384571, 21653699, 21903422, 16189514, 21988832, 25241761, 32296183, 10753917, 11181075, 19506082, 19584093, 19815541, 20184394, 20348096, 21331077, 25681446, 25716317, 8943045, 12887920, 18621737, 18981220, 16713569]
BIRC2 (Baculoviral IAP repeat-containing protein 2) inhibits BIRC2 [BioGRID, DIP, HINT, InnateDB, IntAct, Lit-BM-17, NetPath, SIGNOR; PMID 21549626, 25383668, 11907583, 14960576, 18022362, 18570872, 19153467, 19810754, 20447407, 20954235, 21048196, 21113135, 21331077, 21393245, 22021857, 23166698, 23298277, 23928071, 24169315, 24975362, 25065467, 25527291, 28492317, 30055105, 30181285, 30561431, 36864023, 15078891, 18230607, 22493164, 31515488, 12867425, 18485876, 20547836, 8943045]
DIABLO (Diablo IAP-binding mitochondrial protein) inhibits (majority of sources) or activates BIRC2 [ACSN, Cui2007, HINT, HPRD, InnateDB, IntAct, KEGG, Lit-BM-17, NetPath, SIGNOR, SPIKE, Wang; PMID 18022362, 18022363, 10929712, 12525502, 14960576, 16282325, 19153467, 25065467, 30359437, 33961781, 35027744, 11606597, 12218061, 12865429, 19506082, 20957035, 25246529, 27476169, 18485876, 10929711, 17145710]
CASP3 (Caspase-3) inhibits BIRC2 [ACSN, BioGRID, HINT, HPRD, InnateDB, SPIKE; PMID 11106668, 11084335, 17069460, 19258326, 9384571, 16189514]
HTRA2 (Serine protease HTRA2, mitochondrial) inhibits BIRC2 [HINT, HPRD, InnateDB, IntAct, KEGG, SPIKE; PMID 11583623, 12865429, 33961781, 11604410, 11606597, 16713569]
RIPK2 (Receptor-interacting serine/threonine-protein kinase 2) acts on BIRC2 [HINT, HPRD, InnateDB, IntAct, PhosphoPoint, SPIKE; PMID 19464198, 21931591, 30026309, 9642260, 16189514]
TNFRSF1B (Tumor necrosis factor receptor superfamily member 1B) activates BIRC2 [CancerCellMap, HINT, InnateDB, Wang; PMID 8548810, 33961781, 9718306]
BIRC3 (Baculoviral IAP repeat-containing protein 3) activates BIRC2 [NetPath, SIGNOR, Wang; PMID 18485876, 23070005]
FBXO7 (F-box only protein 7) activates BIRC2 [BioGRID, HINT, HPRD, InnateDB, Wang; PMID 16510124, 27503909]
TRADD (Tumor necrosis factor receptor type 1-associated DEATH domain protein) activates BIRC2 [HPRD, NetPath, SIGNOR, Wang; PMID 8943045, 12887920]
BIRC6+RPS27A complex activates BIRC2 [SIGNOR; PMID 34199813]
BIRC6+UBA52 complex activates BIRC2 [SIGNOR; PMID 34199813]
BIRC6+UBB complex activates BIRC2 [SIGNOR; PMID 34199813]
BIRC6+UBC complex activates BIRC2 [SIGNOR; PMID 34199813]
CUL1+FBXW7+SKP1 complex inhibits BIRC2 [SIGNOR; PMID 16510124]
EIF2AK3 (Eukaryotic translation initiation factor 2-alpha kinase 3) activates BIRC2 [SPIKE; PMID 19029953]
EIF4G2 (Eukaryotic translation initiation factor 4 gamma 2) activates BIRC2 [SPIKE; PMID 14960583]
RPS27A+UBE2A complex activates BIRC2 [SIGNOR; PMID 34199813]
RPS27A+UBE2B complex activates BIRC2 [SIGNOR; PMID 34199813]
RPS27A+UBE2C complex activates BIRC2 [SIGNOR; PMID 34199813]
RPS27A+UBE2D1 complex activates BIRC2 [SIGNOR; PMID 34199813]
RPS27A+UBE2D2 complex activates BIRC2 [SIGNOR; PMID 34199813]
RPS27A+UBE2D3 complex activates BIRC2 [SIGNOR; PMID 34199813]
RPS27A+UBE2D4 complex activates BIRC2 [SIGNOR; PMID 34199813]
RPS27A+UBE2E1 complex activates BIRC2 [SIGNOR; PMID 34199813]
RPS27A+UBE2E2 complex activates BIRC2 [SIGNOR; PMID 34199813]
RPS27A+UBE2E3 complex activates BIRC2 [SIGNOR; PMID 34199813]
RPS27A+UBE2G1 complex activates BIRC2 [SIGNOR; PMID 34199813]
RPS27A+UBE2G2 complex activates BIRC2 [SIGNOR; PMID 34199813]
RPS27A+UBE2H complex activates BIRC2 [SIGNOR; PMID 34199813]
RPS27A+UBE2I complex activates BIRC2 [SIGNOR; PMID 34199813]
RPS27A+UBE2J1 complex activates BIRC2 [SIGNOR; PMID 34199813]
RPS27A+UBE2J2 complex activates BIRC2 [SIGNOR; PMID 34199813]
RPS27A+UBE2K complex activates BIRC2 [SIGNOR; PMID 34199813]
RPS27A+UBE2L3 complex activates BIRC2 [SIGNOR; PMID 34199813]
RPS27A+UBE2L5 complex activates BIRC2 [SIGNOR; PMID 34199813]
RPS27A+UBE2L6 complex activates BIRC2 [SIGNOR; PMID 34199813]
RPS27A+UBE2M complex activates BIRC2 [SIGNOR; PMID 34199813]
RPS27A+UBE2N complex activates BIRC2 [SIGNOR; PMID 34199813]
RPS27A+UBE2NL complex activates BIRC2 [SIGNOR; PMID 34199813]
RPS27A+UBE2Q1 complex activates BIRC2 [SIGNOR; PMID 34199813]
RPS27A+UBE2Q2 complex activates BIRC2 [SIGNOR; PMID 34199813]
RPS27A+UBE2R2 complex activates BIRC2 [SIGNOR; PMID 34199813]
RPS27A+UBE2S complex activates BIRC2 [SIGNOR; PMID 34199813]
RPS27A+UBE2T complex activates BIRC2 [SIGNOR; PMID 34199813]
RPS27A+UBE2U complex activates BIRC2 [SIGNOR; PMID 34199813]
RPS27A+UBE2V1 complex activates BIRC2 [SIGNOR; PMID 34199813]
RPS27A+UBE2V2 complex activates BIRC2 [SIGNOR; PMID 34199813]
RPS27A+UBE2W complex activates BIRC2 [SIGNOR; PMID 34199813]
RPS27A+UBE2Z complex activates BIRC2 [SIGNOR; PMID 34199813]
UBA52+UBE2A complex activates BIRC2 [SIGNOR; PMID 34199813]
UBA52+UBE2B complex activates BIRC2 [SIGNOR; PMID 34199813]
UBA52+UBE2C complex activates BIRC2 [SIGNOR; PMID 34199813]
UBA52+UBE2D1 complex activates BIRC2 [SIGNOR; PMID 34199813]
UBA52+UBE2D2 complex activates BIRC2 [SIGNOR; PMID 34199813]
UBA52+UBE2D3 complex activates BIRC2 [SIGNOR; PMID 34199813]
UBA52+UBE2D4 complex activates BIRC2 [SIGNOR; PMID 34199813]
UBA52+UBE2E1 complex activates BIRC2 [SIGNOR; PMID 34199813]
UBA52+UBE2E2 complex activates BIRC2 [SIGNOR; PMID 34199813]
UBA52+UBE2E3 complex activates BIRC2 [SIGNOR; PMID 34199813]
UBA52+UBE2G1 complex activates BIRC2 [SIGNOR; PMID 34199813]
UBA52+UBE2G2 complex activates BIRC2 [SIGNOR; PMID 34199813]
UBA52+UBE2H complex activates BIRC2 [SIGNOR; PMID 34199813]
UBA52+UBE2I complex activates BIRC2 [SIGNOR; PMID 34199813]
UBA52+UBE2J1 complex activates BIRC2 [SIGNOR; PMID 34199813]
UBA52+UBE2J2 complex activates BIRC2 [SIGNOR; PMID 34199813]
UBA52+UBE2K complex activates BIRC2 [SIGNOR; PMID 34199813]
UBA52+UBE2L3 complex activates BIRC2 [SIGNOR; PMID 34199813]
UBA52+UBE2L5 complex activates BIRC2 [SIGNOR; PMID 34199813]
UBA52+UBE2L6 complex activates BIRC2 [SIGNOR; PMID 34199813]
UBA52+UBE2M complex activates BIRC2 [SIGNOR; PMID 34199813]
UBA52+UBE2N complex activates BIRC2 [SIGNOR; PMID 34199813]
UBA52+UBE2NL complex activates BIRC2 [SIGNOR; PMID 34199813]
UBA52+UBE2Q1 complex activates BIRC2 [SIGNOR; PMID 34199813]
UBA52+UBE2Q2 complex activates BIRC2 [SIGNOR; PMID 34199813]
UBA52+UBE2R2 complex activates BIRC2 [SIGNOR; PMID 34199813]
UBA52+UBE2S complex activates BIRC2 [SIGNOR; PMID 34199813]
UBA52+UBE2T complex activates BIRC2 [SIGNOR; PMID 34199813]
UBA52+UBE2U complex activates BIRC2 [SIGNOR; PMID 34199813]
UBA52+UBE2V1 complex activates BIRC2 [SIGNOR; PMID 34199813]
UBA52+UBE2V2 complex activates BIRC2 [SIGNOR; PMID 34199813]
UBA52+UBE2W complex activates BIRC2 [SIGNOR; PMID 34199813]
UBA52+UBE2Z complex activates BIRC2 [SIGNOR; PMID 34199813]
UBB+UBE2A complex activates BIRC2 [SIGNOR; PMID 34199813]
UBB+UBE2B complex activates BIRC2 [SIGNOR; PMID 34199813]
UBB+UBE2C complex activates BIRC2 [SIGNOR; PMID 34199813]
UBB+UBE2D1 complex activates BIRC2 [SIGNOR; PMID 34199813]
UBB+UBE2D2 complex activates BIRC2 [SIGNOR; PMID 34199813]
UBB+UBE2D3 complex activates BIRC2 [SIGNOR; PMID 34199813]
UBB+UBE2D4 complex activates BIRC2 [SIGNOR; PMID 34199813]
UBB+UBE2E1 complex activates BIRC2 [SIGNOR; PMID 34199813]
UBB+UBE2E2 complex activates BIRC2 [SIGNOR; PMID 34199813]
UBB+UBE2E3 complex activates BIRC2 [SIGNOR; PMID 34199813]
UBB+UBE2G1 complex activates BIRC2 [SIGNOR; PMID 34199813]
UBB+UBE2G2 complex activates BIRC2 [SIGNOR; PMID 34199813]
UBB+UBE2H complex activates BIRC2 [SIGNOR; PMID 34199813]
UBB+UBE2I complex activates BIRC2 [SIGNOR; PMID 34199813]
UBB+UBE2J1 complex activates BIRC2 [SIGNOR; PMID 34199813]
UBB+UBE2J2 complex activates BIRC2 [SIGNOR; PMID 34199813]
UBB+UBE2K complex activates BIRC2 [SIGNOR; PMID 34199813]
UBB+UBE2L3 complex activates BIRC2 [SIGNOR; PMID 34199813]
UBB+UBE2L5 complex activates BIRC2 [SIGNOR; PMID 34199813]
UBB+UBE2L6 complex activates BIRC2 [SIGNOR; PMID 34199813]
UBB+UBE2M complex activates BIRC2 [SIGNOR; PMID 34199813]
UBB+UBE2N complex activates BIRC2 [SIGNOR; PMID 34199813]
UBB+UBE2NL complex activates BIRC2 [SIGNOR; PMID 34199813]
UBB+UBE2Q1 complex activates BIRC2 [SIGNOR; PMID 34199813]
UBB+UBE2Q2 complex activates BIRC2 [SIGNOR; PMID 34199813]
UBB+UBE2R2 complex activates BIRC2 [SIGNOR; PMID 34199813]
UBB+UBE2S complex activates BIRC2 [SIGNOR; PMID 34199813]
UBB+UBE2T complex activates BIRC2 [SIGNOR; PMID 34199813]
UBB+UBE2U complex activates BIRC2 [SIGNOR; PMID 34199813]
UBB+UBE2V1 complex activates BIRC2 [SIGNOR; PMID 34199813]
UBB+UBE2V2 complex activates BIRC2 [SIGNOR; PMID 34199813]
UBB+UBE2W complex activates BIRC2 [SIGNOR; PMID 34199813]
UBB+UBE2Z complex activates BIRC2 [SIGNOR; PMID 34199813]
UBC+UBE2A complex activates BIRC2 [SIGNOR; PMID 34199813]
UBC+UBE2B complex activates BIRC2 [SIGNOR; PMID 34199813]
UBC+UBE2C complex activates BIRC2 [SIGNOR; PMID 34199813]
UBC+UBE2D1 complex activates BIRC2 [SIGNOR; PMID 34199813]
UBC+UBE2D2 complex activates BIRC2 [SIGNOR; PMID 34199813]
UBC+UBE2D3 complex activates BIRC2 [SIGNOR; PMID 34199813]
UBC+UBE2D4 complex activates BIRC2 [SIGNOR; PMID 34199813]
UBC+UBE2E1 complex activates BIRC2 [SIGNOR; PMID 34199813]
UBC+UBE2E2 complex activates BIRC2 [SIGNOR; PMID 34199813]
UBC+UBE2E3 complex activates BIRC2 [SIGNOR; PMID 34199813]
UBC+UBE2G1 complex activates BIRC2 [SIGNOR; PMID 34199813]
UBC+UBE2G2 complex activates BIRC2 [SIGNOR; PMID 34199813]
UBC+UBE2H complex activates BIRC2 [SIGNOR; PMID 34199813]
UBC+UBE2I complex activates BIRC2 [SIGNOR; PMID 34199813]
UBC+UBE2J1 complex activates BIRC2 [SIGNOR; PMID 34199813]
UBC+UBE2J2 complex activates BIRC2 [SIGNOR; PMID 34199813]
UBC+UBE2K complex activates BIRC2 [SIGNOR; PMID 34199813]
UBC+UBE2L3 complex activates BIRC2 [SIGNOR; PMID 34199813]
UBC+UBE2L5 complex activates BIRC2 [SIGNOR; PMID 34199813]
UBC+UBE2L6 complex activates BIRC2 [SIGNOR; PMID 34199813]
UBC+UBE2M complex activates BIRC2 [SIGNOR; PMID 34199813]
UBC+UBE2N complex activates BIRC2 [SIGNOR; PMID 34199813]
UBC+UBE2NL complex activates BIRC2 [SIGNOR; PMID 34199813]
UBC+UBE2Q1 complex activates BIRC2 [SIGNOR; PMID 34199813]
UBC+UBE2Q2 complex activates BIRC2 [SIGNOR; PMID 34199813]
UBC+UBE2R2 complex activates BIRC2 [SIGNOR; PMID 34199813]
UBC+UBE2S complex activates BIRC2 [SIGNOR; PMID 34199813]
UBC+UBE2T complex activates BIRC2 [SIGNOR; PMID 34199813]
UBC+UBE2U complex activates BIRC2 [SIGNOR; PMID 34199813]
UBC+UBE2V1 complex activates BIRC2 [SIGNOR; PMID 34199813]
UBC+UBE2V2 complex activates BIRC2 [SIGNOR; PMID 34199813]
UBC+UBE2W complex activates BIRC2 [SIGNOR; PMID 34199813]
UBC+UBE2Z complex activates BIRC2 [SIGNOR; PMID 34199813]
XAF1 (XIAP-associated factor 1) inhibits BIRC2 [InnateDB, SIGNOR; PMID 17613533]
Signalling regulators without a cited paper, each activates BIRC2: CD40LG [KEGG, Wang]; ELK1, NFKB1, NFKB2, RELA, TNFSF12 [Wang]; SCYL1 [KEGG]
Signalling regulators without a cited paper, each inhibits BIRC2: CTSC, SEPTIN4 [KEGG]
NFKB1 complex induces transcription of BIRC2 [ExTRI, GEREDB, SIGNOR, TRRUST; PMID 12010810, 12687011, 12714587, 15050749, 15756023, 16453001, 17673602, 18566231, 20103608, 23250755, 9733516]
NFKB1+NFKB2 complex induces transcription of BIRC2 [ExTRI, GEREDB, SIGNOR, TRRUST; PMID 12010810, 12687011, 12714587, 15050749, 15756023, 16453001, 17673602, 18566231, 20103608, 23250755, 9733516]
NFKB1+REL complex induces transcription of BIRC2 [ExTRI, GEREDB, SIGNOR, TRRUST; PMID 12010810, 12687011, 12714587, 15050749, 15756023, 16453001, 17673602, 18566231, 20103608, 23250755, 9733516]
NFKB1+RELA complex induces transcription of BIRC2 [ExTRI, GEREDB, KEGG-MEDICUS, SIGNOR, TRRUST; PMID 12010810, 12687011, 12714587, 15050749, 15756023, 16453001, 17673602, 18566231, 20103608, 23250755, 9733516]
NFKB1+RELB complex induces transcription of BIRC2 [ExTRI, GEREDB, SIGNOR, TRRUST; PMID 12010810, 12687011, 12714587, 15050749, 15756023, 16453001, 17673602, 18566231, 20103608, 23250755, 9733516]
NFKB2 complex induces transcription of BIRC2 [ExTRI, GEREDB, SIGNOR, TRRUST; PMID 12010810, 12687011, 12714587, 15050749, 15756023, 16453001, 17673602, 18566231, 20103608, 23250755, 9733516]
NFKB2+REL complex induces transcription of BIRC2 [ExTRI, GEREDB, SIGNOR, TRRUST; PMID 12010810, 12687011, 12714587, 15050749, 15756023, 16453001, 17673602, 18566231, 20103608, 23250755, 9733516]
NFKB2+RELA complex induces transcription of BIRC2 [ExTRI, GEREDB, SIGNOR, TRRUST; PMID 12010810, 12687011, 12714587, 15050749, 15756023, 16453001, 17673602, 18566231, 20103608, 23250755, 9733516]
NFKB2+RELB complex induces transcription of BIRC2 [ExTRI, GEREDB, SIGNOR, TRRUST; PMID 12010810, 12687011, 12714587, 15050749, 15756023, 16453001, 17673602, 18566231, 20103608, 23250755, 9733516]
REL complex induces transcription of BIRC2 [ExTRI, GEREDB, SIGNOR, TRRUST; PMID 12010810, 12687011, 12714587, 15050749, 15756023, 16453001, 17673602, 18566231, 20103608, 23250755, 9733516]
RELA complex induces transcription of BIRC2 [ExTRI, GEREDB, SIGNOR, TRRUST; PMID 12010810, 12687011, 12714587, 15050749, 15756023, 16453001, 17673602, 18566231, 20103608, 23250755, 9733516]
RELA+RELB complex induces transcription of BIRC2 [ExTRI, GEREDB, SIGNOR, TRRUST; PMID 12010810, 12687011, 12714587, 15050749, 15756023, 16453001, 17673602, 18566231, 20103608, 23250755, 9733516]
RELB complex induces transcription of BIRC2 [ExTRI, GEREDB, SIGNOR, TRRUST; PMID 12010810, 12687011, 12714587, 15050749, 15756023, 16453001, 17673602, 18566231, 20103608, 23250755, 9733516]
REL+RELA complex induces transcription of BIRC2 [ExTRI, GEREDB, SIGNOR, TRRUST; PMID 12010810, 12687011, 12714587, 15050749, 15756023, 16453001, 17673602, 18566231, 20103608, 23250755, 9733516]
REL+RELB complex induces transcription of BIRC2 [ExTRI, GEREDB, SIGNOR, TRRUST; PMID 12010810, 12687011, 12714587, 15050749, 15756023, 16453001, 17673602, 18566231, 20103608, 23250755, 9733516]
NFKB1 (Nuclear factor NF-kappa-B p105 subunit) activates (majority of sources) or inhibits BIRC2 [KEGG, RegNetwork, SIGNOR, TRED, TRRUST, DoRothEA confidence A; PMID 12010810, 12687011, 15050749, 15756023, 16453001, 17673602, 18566231, 20103608, 9733516]
RELA (Transcription factor p65) activates (majority of sources) or inhibits BIRC2 [GEREDB, IntAct, KEGG, RegNetwork, TRED, TRRUST, DoRothEA confidence A; PMID 12010810, 12687011, 12714587, 15050749, 15756023, 16453001, 17673602, 18566231, 20103608]
AR (Androgen receptor) regulates transcription of BIRC2 [HTRIdb; PMID 20610535]
FOXA2 (Hepatocyte nuclear factor 3-beta) induces transcription of BIRC2 [Pavlidis2021; PMID 23275033]
FOXP3 (Forkhead box protein P3) regulates transcription of BIRC2 [HTRIdb; PMID 20554955]
Transcription factors without a cited paper, each regulates transcription of BIRC2: ETS1 [PAZAR, RegNetwork, TRED, DoRothEA confidence A]
hsa-miR-204-5p targets the mRNA of BIRC2 [miRTarBase; PMID 21282569]
hsa-miR-634 targets the mRNA of BIRC2 [miRTarBase; PMID 35571376]
Binding partners, no direction known: BIRC5 [HINT, InnateDB; PMID 15218035, 15665297, 25635055]; BIRC7 [HINT, InnateDB, IntAct, Lit-BM-17; PMID 21113135, 33961781, 25416956, 31515488, 22711539, 26186194]; BOLA1 [HuRI, InnateDB, IntAct; PMID 25416956, 31515488, 32296183]; CD40 [HPRD, Wang; PMID 11562359]; CDC42 [HINT, InnateDB; PMID 24276241, 28661476]; ELK1 [KEGG]; EXOSC5 [HuRI, InnateDB, IntAct; PMID 25416956, 32296183]; GCC1 [HuRI, InnateDB, IntAct; PMID 25416956, 32296183]; GSPT1 [HPRD, InnateDB, SPIKE; PMID 12865429, 16713569]; HSP90B1 [HINT, Lit-BM-17; PMID 18239673, 25361076]; JUP [HPRD, SPIKE; PMID 16189514]; LTBR [HINT, HPRD, InnateDB; PMID 12571250, 33961781]; MAGEA11 [HPRD, SPIKE; PMID 16189514]; MAP4K4 [InnateDB, SPIKE; PMID 20184394, 18022362]; NMB [HINT, HuRI, InnateDB, IntAct; PMID 25910212, 25416956, 32296183]; NTAQ1 [HINT, InnateDB, IntAct; PMID 33961781, 25416956, 31515488]; PPM1K [HuRI, InnateDB, IntAct; PMID 25416956, 32296183]; TANK [HINT, InnateDB; PMID 21903422, 23524849, 30561431, 33961781]; TNF [HINT, InnateDB, SPIKE, Wang; PMID 12887920, 21822306, 25911380, 30561431, 17145710]; TNFRSF1A [CancerCellMap, HINT, InnateDB, NetPath, SPIKE, Wang; PMID 12887920, 18022363, 30561431, 8943045, 23815148, 20547836, 17145710]; TRAF1 [HINT, HPRD, InnateDB, IntAct, Lit-BM-17, NetPath, SPIKE; PMID 11907583, 20447407, 23524849, 30561431, 33961781, 8548810, 9384571, 21903422, 21988832, 16891304, 25996949, 8943045, 12887920, 16713569]; TRAF3 [HINT, InnateDB, KEGG, Wang; PMID 20097753, 23524849, 30561431]; TSGA10 [InnateDB, IntAct; PMID 25416956, 21516116]; UBB [DIP, HINT, HPRD; PMID 25383668, 30523153, 16510124]; UBC [DIP, HINT; PMID 25383668, 18022362, 18931663, 19373254, 21048196, 21113135, 25494483, 27182664]; UBE2D1 [HINT, InnateDB, Lit-BM-17; PMID 12525502, 19854138, 21048196, 21113135, 21931591, 22117219, 24633224, 24975362, 25527291, 27197231, 28542143, 34839354, 14960576, 18230607]; UBE2D2 [HINT, Lit-BM-17; PMID 11907583, 19258326, 21113135, 21393245, 30181285, 30523153, 35027744, 36758106]; UBE2D3 [DIP, HINT, InnateDB, Lit-BM-17, Wang; PMID 25383668, 12525502, 21113135, 12867425]; UBE2N [HINT, InnateDB; PMID 28244869, 29642013, 18570872]; UBE2S [HINT, Lit-BM-17; PMID 21048196, 21113135]
Binding partners, no direction known: XIAP [Cui2007, HINT, InnateDB, Wang; PMID 17069460, 33961781]

Intercellular roles and location: intracellular, receptor
SIGNOR pathways: NF-KB Non Canonical
NetPath pathways: TNF-related weak inducer of apoptosis (TWEAK); Tumor necrosis factor (TNF) alpha